A KEGG ortholog group

## Functional classification
- KEGG Orthology (KO) > Not Included in Pathway or Brite > Unclassified: genetic information processing > Viral proteins

Name of this ortholog: Chloriridovirus SWI/SNF2 family helicase
KEGG ortholog K26888
